Relations of Homo sapiens N-methylethanolaminium phosphate(1-) in Recon X, through Pathway Commons
The pairs below are inferred automatically from reactions and complexes. Any citations are for those, not for the pair itself.

N-methylethanolaminium phosphate(1-) is produced from N,N-dimethylethanolamine phosphate [PMID 2403362]; O-phosphonatoethanaminium(1-) [PMID 2403362]; S-adenosyl-L-homocysteine [PMID 2403362]; S-adenosyl-L-methionine [PMID 2403362].
N-methylethanolaminium phosphate(1-) is used to produce N,N-dimethylethanolamine phosphate [PMID 2403362]; O-phosphonatoethanaminium(1-) [PMID 2403362]; S-adenosyl-L-homocysteine [PMID 2403362]; S-adenosyl-L-methionine [PMID 2403362].
N-methylethanolaminium phosphate(1-) reacts with S-adenosyl-L-homocysteine [PMID 2403362]; S-adenosyl-L-methionine [PMID 2403362].